Pathway figure: Comparative analysis of differentially methylated regions and differentially expressed genes in the metabolism pathways related to sink-source regulation
Paper: The Sink-Source Relationship in Cucumber (Cucumis sativus L.) Is Modulated by DNA Methylation. Yudan Wang, et al. Plants (Basel). 2024 Jan;13(1). PMC10780960, F3
Candidate Homo sapiens genes, from OCR of the figure and alias matching: EBF2, EBF1, GALE, STS

Caption: Comparative analysis of differentially methylated regions and differentially expressed genes in the metabolism pathways related to sink-source regulation. (A) auxin; (B) ethylene; (C) brassinolide (BR) biosynthesis and metabolism pathways. AUX1, auxin influx carrier (AUX1 LAX family); IAA, auxin−responsive protein IAA; ARF, auxin response factor; SAUR, SAUR family protein; GH3, auxin−responsive GH3 gene family; ERF1, ethylene−responsive transcription factor 1; ETR, ethylene receptor [EC:2.7.13.−]; EBF1/2, EIN3−binding F−box protein; SIMKK, mitogen−activated protein kinase 4/5 [EC:2.7.12.2]; BRI1, protein brassinosteroid insensitive 1 [EC:2.7.10.1 2.7.11.1]; BSK, BR-signalling kinase [EC:2.7.11.1]; BAK1, brassinosteroid insensitive 1−associated receptor kinase 1 [EC:2.7.10.1, 2.7.11.1]; BZR1/2, brassinosteroid resistant 1/2; CYCD3, cyclin D3, plant; TCH4, xyloglucan: xyloglucosyl transferase TCH4 [EC:2.4.1.207]. (D) Sucrose metabolism pathway. SUS, sucrose synthase [EC:2.4.1.13]; INV, beta−fructofuranosidase [EC:3.2.1.26]; TPS, trehalose 6−phosphate synthase [EC:2.4.1.15; 2.4.1.347]; TPP, trehalose 6−phosphate phosphatase [EC:3.1.3.12]. (E) RFO synthesis pathway. GALE, UDP−glucose 4−epimerase [EC:5.1.3.2]; SPS, sucrose−phosphate synthase [EC:2.4.1.14]; SPP, sucrose phosphate phosphatase [EC:3.1.3.24]; GolS, galactinol synthase [EC:2.4.1.123]; RS, Raffinose synthase [EC:2.4.1.82]; STS, stachyose synthetase [EC:2.4.1.67]. Green boxes denote that the gene is modified by a DMR. The heatmap shows the expression levels of differentially expressed genes (DEGs) in NFNLs and FNLs in RNA−seq. Log2 (FNL/NFNL) represents the gene fold-change, where FNL/NFNL refers to the ratio of FPKM reads
